Koduru2022 - Lactococcus lactis subsp. cremoris NZ9000 (BioModels MODEL2210190009): Lysine biosynthesis
Organism: Lactococcus cremoris subsp. cremoris NZ9000
18 reactions and 12 genes.

1. succinyl-diaminopimelate desuccinylase (SDPDS), EC 3.5.1.18
   H2O + N-Succinyl-LL-2,6-diaminoheptanedioate <=> LL-2,6-Diaminoheptanedioate + Succinate  (cytoplasm)
   Genes: COBRAProtein43 [LLNZ_RS01520] or COBRAProtein26 [LLNZ_RS02820]

2. diaminopimelate epimerase (DAPE), EC 5.1.1.7
   LL-2,6-Diaminoheptanedioate <=> meso-2,6-Diaminoheptanedioate  (cytoplasm)

3. diaminopimelate decarboxylase (DAPDC), EC 4.1.1.20
   meso-2,6-Diaminoheptanedioate + H => CO2 + L_Lysine  (cytoplasm)
   Genes: COBRAProtein170 [LLNZ_RS06005]

4. UDP N acetylmuramoyl L alanyl D glutamyl meso 2 6 diaminopimelate synthetase (UAAGDS), EC 6.3.2.13
   meso-2,6-Diaminoheptanedioate + ATP + UDP N acetylmuramoyl L alanyl D glutamate => ADP + H + Phosphate + UDP N acetylmuramoyl L alanyl D gamma glutamyl meso 2 6 diaminopimelate  (cytoplasm)
   Genes: COBRAProtein550 [LLNZ_RS09945]

5. acetyl diaminopimelate deacetylase (ADPDS), EC 3.5.1.47
   N6 Acetyl LL 2 6 diaminoheptanedioate + H2O + H => LL-2,6-Diaminoheptanedioate + Acetate  (cytoplasm)
   Genes: COBRAProtein43 [LLNZ_RS01520] or COBRAProtein26 [LLNZ_RS02820]

6. acetyldiaminopimelate transaminase (ADPTA), EC 1.7.1.7
   2_Oxoglutarate + N6 Acetyl LL 2 6 diaminoheptanedioate + H <=> N Acetyl L 2 amino 6 oxopimelate + L_Glutamate  (cytoplasm)

7. apolipoprotein N acyl transferase (APAT), EC 2.3.1.89
   Acetyl_CoA + H2O + 2 3 4 5 Tetrahydrodipicolinate <=> N Acetyl L 2 amino 6 oxopimelate + Coenzyme_A  (cytoplasm)
   Genes: COBRAProtein79 [LLNZ_RS01515]

8. Acetyl CoA L 2 3 4 5 tetrahydrodipicolinate N2 acetyltransferase (THPAT), EC 2.3.1.89
   Acetyl_CoA + H2O + 2 3 4 5 Tetrahydrodipicolinate <=> Coenzyme_A + N-Acetyl-L-2-amino-6-oxopimelate  (cytoplasm)
   Genes: COBRAProtein79 [LLNZ_RS01515]

9. E N-acetyl-L,L-diaminopimelate aminotransferase (ADAPAT), EC 2.6.1.-
   2_Oxoglutarate + N6-Acetyl-LL-2,6-diaminoheptanedioate <=> L_Glutamate + N-Acetyl-L-2-amino-6-oxopimelate  (cytoplasm)
   Genes: COBRAProtein62 [LLNZ_RS00370]

10. succinyldiaminopimelate transaminase (SDPTA), EC 2.6.1.17
   2_Oxoglutarate + N-Succinyl-LL-2,6-diaminoheptanedioate <=> L_Glutamate + N Succinyl 2 L amino 6 oxoheptanedioate  (cytoplasm)
   Genes: COBRAProtein29 [LLNZ_RS08805]

11. aspartate kinase (ASPK), EC 2.7.2.4
   L_Aspartate + ATP <=> 4 Phospho L aspartate + ADP  (cytoplasm)
   Genes: COBRAProtein101 [LLNZ_RS09100]

12. aspartate semialdehyde dehydrogenase (ASAD), EC 1.2.1.11
   L Aspartate 4 semialdehyde + Nicotinamide adenine dinucleotide phosphate + Phosphate <=> 4 Phospho L aspartate + H + Nicotinamide adenine dinucleotide phosphate reduced  (cytoplasm)
   Genes: COBRAProtein90 [LLNZ_RS04470]

13. 2,3,4,5-Tetrahydrodipicolinate:NAD+ oxidoreductase (DHDPRx), EC 1.17.1.8
   2 3 Dihydrodipicolinate + H + Nicotinamide adenine dinucleotide reduced <=> Nicotinamide adenine dinucleotide + 2 3 4 5 Tetrahydrodipicolinate  (cytoplasm)
   Genes: COBRAProtein178 [LLNZ_RS04810]

14. tetrahydropicolinate succinylase (THDPS), EC 2.3.1.117
   H2O + Succinyl_CoA + 2 3 4 5 Tetrahydrodipicolinate => Coenzyme_A + N Succinyl 2 L amino 6 oxoheptanedioate  (cytoplasm)
   Genes: COBRAProtein79 [LLNZ_RS01515]

15. dihydrodipicolinate reductase NADPH (DHDPRy), EC 1.3.1.26
   2 3 Dihydrodipicolinate + H + Nicotinamide adenine dinucleotide phosphate reduced => Nicotinamide adenine dinucleotide phosphate + 2 3 4 5 Tetrahydrodipicolinate  (cytoplasm)
   Genes: COBRAProtein178 [LLNZ_RS04810]

16. dihydrodipicolinate synthase (DHDPS), EC 4.2.1.52
   L Aspartate 4 semialdehyde + Pyruvate => 2 3 Dihydrodipicolinate + 2 H2O + H  (cytoplasm)
   Genes: COBRAProtein179 [LLNZ_RS04485]

17. homoserine dehydrogenase NADPH (HSDy), EC 1.1.1.3
   L_Homoserine + Nicotinamide adenine dinucleotide phosphate <=> L Aspartate 4 semialdehyde + H + Nicotinamide adenine dinucleotide phosphate reduced  (cytoplasm)
   Genes: COBRAProtein323 [LLNZ_RS06755]

18. homoserine dehydrogenase (NADH) (HSDx), EC 1.1.1.3
   L Aspartate 4 semialdehyde + H + Nicotinamide adenine dinucleotide reduced => L_Homoserine + Nicotinamide adenine dinucleotide  (cytoplasm)
   Genes: COBRAProtein323 [LLNZ_RS06755]